Relations of Homo sapiens ITGB7 in PhosphoSitePlus, through Pathway Commons

ITGB7 has its phosphorylation controlled by PTK2 [PMID 16874740]; SRC [PMID 16874740].